Causal activity model. Organism: Homo sapiens.

1. protein homodimerization activity, enabled by AGR2 [PMID 31040128]
   input: AGR2 [PMID 31040128]
   occurs in: endoplasmic reticulum [PMID 31040128]

2. activity of AGR2 [PMID 31040128]
   occurs in: monocyte [PMID 31040128]
   is causally upstream of or within cell chemotaxis [PMID 31040128]

3. protein binding, enabled by AGR2 [PMID 31040128]
   input: TMED2 [PMID 31040128]

4. protein binding, enabled by AGR2 [PMID 31040128]
   input: LYPD3 [PMID 31040128]

5. protein binding, enabled by AGR2 [PMID 31040128]
   input: CD59 [PMID 31040128]

6. activity of AGR2 [PMID 31040128]
   is causally upstream of or within protein folding in endoplasmic reticulum [PMID 31040128]

7. activity of AGR2 [PMID 31040128]
   is causally upstream of or within endoplasmic reticulum unfolded protein response [PMID 31040128]

8. activity of AGR2 [PMID 31040128]
   is causally upstream of or within inflammatory response [PMID 31040128]

9. protein binding, enabled by TMED2 [PMID 31040128]
   input: AGR2 [PMID 31040128]

10. protein binding, enabled by LYPD3 [PMID 31040128]
   input: AGR2 [PMID 31040128]

11. protein binding, enabled by CD59 [PMID 31040128]
   input: AGR2 [PMID 31040128]
Other statements:
- AGR2
- AGR2 (located in extracellular region) [PMID 31040128]
- CD59 (located in plasma membrane) [PMID 31040128]
- LYPD3 (located in plasma membrane) [PMID 31040128]
- molecular_function
- protein folding in endoplasmic reticulum

Gene products: AGR2, CD59, LYPD3, TMED2

Model: enabled by AGR2 Hsap PMID:31040128